APC-Asef-beta-catenin complex
Organism: Rattus norvegicus
Source: CORUM 5.0

Subunits:
1. Apc
2. Arhgef4
3. Ctnnb1